Drug: Dexamethasone sodium hemisulfate
KEGG drug D07798
Also called: Dexamethasone 21-sodium sulfate

Properties:
Formula: C22H28FO8S. Na
Exact mass: 494.1387
Mol weight: 494.51

Efficacy:
Anti-inflammatory, Glucocorticoid receptor agonist

Targets:
NR3C1 (GR)

Pathways of the targets:
Neuroactive ligand-receptor interaction (hsa04080)

Metabolism:
Enzyme: CYP3A4

Interactions:
CYP induction: CYP3A4

Class:
Anti-inflammatory
DG01955  Corticosteroid
DG02068  Glucocorticoid
Metabolizing enzyme substrate
DG01633  CYP3A/CYP3A4 substrate
DG02913  CYP3A4 substrate
Metabolizing enzyme inducer
DG02853  CYP3A/CYP3A4 inducer
DG01635  CYP3A4 inducer

Classification:
Anatomical Therapeutic Chemical (ATC) classification > A ALIMENTARY TRACT AND METABOLISM > A01 STOMATOLOGICAL PREPARATIONS > A01A STOMATOLOGICAL PREPARATIONS > A01AC Corticosteroids for local oral treatment > A01AC02 Dexamethasone
Anatomical Therapeutic Chemical (ATC) classification > C CARDIOVASCULAR SYSTEM > C05 VASOPROTECTIVES > C05A AGENTS FOR TREATMENT OF HEMORRHOIDS AND ANAL FISSURES FOR TOPICAL USE > C05AA Corticosteroids > C05AA09 Dexamethasone
Anatomical Therapeutic Chemical (ATC) classification > D DERMATOLOGICALS > D07 CORTICOSTEROIDS, DERMATOLOGICAL PREPARATIONS > D07A CORTICOSTEROIDS, PLAIN > D07AB Corticosteroids, moderately potent (group II) > D07AB19 Dexamethasone
Anatomical Therapeutic Chemical (ATC) classification > D DERMATOLOGICALS > D07 CORTICOSTEROIDS, DERMATOLOGICAL PREPARATIONS > D07X CORTICOSTEROIDS, OTHER COMBINATIONS > D07XB Corticosteroids, moderately potent, other combinations > D07XB05 Dexamethasone
Anatomical Therapeutic Chemical (ATC) classification > D DERMATOLOGICALS > D10 ANTI-ACNE PREPARATIONS > D10A ANTI-ACNE PREPARATIONS FOR TOPICAL USE > D10AA Corticosteroids, combinations for treatment of acne > D10AA03 Dexamethasone
Anatomical Therapeutic Chemical (ATC) classification > H SYSTEMIC HORMONAL PREPARATIONS, EXCL. SEX HORMONES AND INSULINS > H02 CORTICOSTEROIDS FOR SYSTEMIC USE > H02A CORTICOSTEROIDS FOR SYSTEMIC USE, PLAIN > H02AB Glucocorticoids > H02AB02 Dexamethasone
Anatomical Therapeutic Chemical (ATC) classification > R RESPIRATORY SYSTEM > R01 NASAL PREPARATIONS > R01A DECONGESTANTS AND OTHER NASAL PREPARATIONS FOR TOPICAL USE > R01AD Corticosteroids > R01AD03 Dexamethasone
Anatomical Therapeutic Chemical (ATC) classification > S SENSORY ORGANS > S01 OPHTHALMOLOGICALS > S01B ANTIINFLAMMATORY AGENTS > S01BA Corticosteroids, plain > S01BA01 Dexamethasone
Anatomical Therapeutic Chemical (ATC) classification > S SENSORY ORGANS > S01 OPHTHALMOLOGICALS > S01C ANTIINFLAMMATORY AGENTS AND ANTIINFECTIVES IN COMBINATION > S01CB Corticosteroids/antiinfectives/mydriatics in combination > S01CB01 Dexamethasone
Anatomical Therapeutic Chemical (ATC) classification > S SENSORY ORGANS > S02 OTOLOGICALS > S02B CORTICOSTEROIDS > S02BA Corticosteroids > S02BA06 Dexamethasone
Anatomical Therapeutic Chemical (ATC) classification > S SENSORY ORGANS > S03 OPHTHALMOLOGICAL AND OTOLOGICAL PREPARATIONS > S03B CORTICOSTEROIDS > S03BA Corticosteroids > S03BA01 Dexamethasone
Drug groups > Anti-inflammatory > DG01955  Corticosteroid > DG02068  Glucocorticoid > DG00011  Dexamethasone
Drug groups > Metabolizing enzyme substrate > DG01633  CYP3A/CYP3A4 substrate > DG02913  CYP3A4 substrate > DG00011  Dexamethasone
Drug groups > Metabolizing enzyme inducer > DG02853  CYP3A/CYP3A4 inducer > DG01635  CYP3A4 inducer > DG00011  Dexamethasone
Target-based classification of drugs > Nuclear receptors > Estrogen like receptors > 3-Ketosteroid receptor > NR3C1 (GR)
Drug metabolizing enzymes and transporters [br08309.html] > Drug metabolizing enzymes

Comment:
ATC code: A01AC02 C05AA09 D07AB19 D07XB05 D10AA03 H02AB02 R01AD03 S01BA01 S01CB01 S02BA06 S03BA01
Chemical structure group: DG00011
Product (DG00011): D00292<JP/US> D00975<JP/US> D01510<JP> D01615<JP> D01632<JP> D01948<JP> D07073<JP>

Cross-references:
CAS: 466-11-5
PubChem: 96024495
LigandBox: D07798
J-GLOBAL: J196.186A
